Pathway: benzoate degradation via hydroxylation
Organism: Pseudomonas putida (Arthrobacter siderocapsulatus)

Class: Aromatic compound metabolism

Member: Metapyrocatechase, gene nahH, UniProt P08127, EC 1.13.11.2
  catechol + O2 = (2Z,4E)-2-hydroxy-6-oxohexa-2,4-dienoate + H(+) [RHEA:17337]
  Cofactors: Fe(2+)
Member: 2-hydroxymuconate semialdehyde hydrolase, gene xylF, UniProt P23106, EC 3.7.1.9
  (2Z,4E)-2-hydroxy-6-oxohexa-2,4-dienoate + H2O = 2-oxopent-4-enoate + formate + H(+) [RHEA:14549]
Member: 2-hydroxymuconic semialdehyde dehydrogenase, gene xylG, UniProt P23105, EC 1.2.1.85
  (2Z,4E)-2-hydroxy-6-oxohexa-2,4-dienoate + NAD(+) + H2O = (2Z,4E)-2-hydroxyhexa-2,4-dienedioate + NADH + 2 H(+) [RHEA:34219] PMID:7868591
  Function: 2-hydroxymuconic acid semialdehyde can be converted to 2-hydroxypent-2,4-dienoate either directly by the action of 2-hydroxymuconic semialdehyde hydrolase (HMSH) or by the action of three sequential enzymes, the first of which is HMSD. Can oxidize not only 2-hydroxymuconic semialdehyde and its analogs but also benzaldehyde and its analogs.

Sub-pathway: catechol from benzoate
Step 2 of 2: 1,6-dihydroxycyclohexa-2,4-diene-1-carboxylate dehydrogenase, gene xylL, UniProt P23102, EC 1.3.1.25
  (1R,6S)-1,6-dihydroxycyclohexa-2,4-diene-1-carboxylate + NAD(+) = catechol + CO2 + NADH [RHEA:11560]
